Type: chemical
Organism: Homo sapiens

Targets:
[this chemical] down-regulates the activity of CYP19A1 by chemical inhibition. PMID 7083195

Regulator: testolactone
Identifier: CHEBI:9460